Target: RALGPS2
Organism: Homo sapiens
Identifier: Q86X27
Protein name: Ras-specific guanine nucleotide-releasing factor RalGPS2

Regulation collected from pathway and interaction resources:
Signalling regulators without a cited paper, each acts on RALGPS2: BMPR1B, TGFBR1 [PhosphoPoint]
AR (Androgen receptor) regulates transcription of RALGPS2 [HTRIdb; PMID 20610535]
FOXP3 (Forkhead box protein P3) regulates transcription of RALGPS2 [HTRIdb; PMID 20554955]
Binding partners, no direction known: YWHAB [DOMINO, HINT, HPRD, IntAct, SPIKE; PMID 15324660, 17353931, 24255178, 33961781, 35271311, 36931259, 17145710]; YWHAG [DOMINO, HINT, HPRD, IntAct, SPIKE; PMID 15324660, 17353931, 33961781, 35271311, 36931259, 17145710]; YWHAZ [DOMINO, HINT, HPRD, IntAct, SPIKE; PMID 15324660, 17353931, 33961781, 35271311, 36931259, 17145710]

Intercellular roles and location: intracellular, plasma membrane, transmembrane